Regulon: BUM1 regulon
Species: Arabidopsis thaliana
Database: ATRM (Arabidopsis Transcriptional Regulatory Map)
Regulator gene: AT1G62360, KNOX/ELK homeobox transcription factor

Activated targets (9):
- KNAT6 (AT1G23380), homeobox protein knotted-1-like 6: PMID 14617069, 16798887
- GA2OX2 (AT1G30040), gibberellin 2-oxidase: PMID 18757555
- UFO (AT1G30950), F-box family protein: PMID 9671577, 12011335, 11842154
- GA2OX4 (AT1G47990), gibberellin 2-oxidase 4: PMID 18757555
- CLV1 (AT1G75820), Leucine-rich receptor-like protein kinase family protein: PMID 12011335
- CLV3 (AT2G27250), CLAVATA3: PMID 12068101
- IPT7 (AT3G23630), isopentenyltransferase 7: PMID 16139211, 16139212
- ARR5 (AT3G48100), response regulator 5: PMID 16139211
- ATIPT5 (AT5G19040), isopentenyltransferase 5: PMID 16139211

Repressed targets (4):
- AS2 (AT1G65620), Lateral organ boundaries (LOB) domain family protein: PMID 17768399, 14617069, 12586863, 17601823
- CUC3 (AT1G76420), NAC (No Apical Meristem) domain transcriptional regulator superfamily protein: PMID 12837947, 16798887
- AS1 (AT2G37630), myb-like HTH transcriptional regulator family protein: PMID 11934861, 17768399, 11447101, 11283332, 15202996, 14617069, 12068116, 15316113, 17601823, 12045283
- GA20OX1 (AT4G25420), 2-oxoglutarate (2OG) and Fe(II)-dependent oxygenase superfamily protein: PMID 12372247, 12401187, 16213812, 19891706, 15208345
